Organism: Homo sapiens
Source: DisGeNet, disease

Members (2):
- HMGA2, PLAG1

Category: Salivary Gland Pleomorphic Adenoma